EC 2.3.1.143: beta-glucogallin--tetrakisgalloylglucose O-galloyltransferase

Reaction catalysed:
- 1,2,3,6-tetrakis-O-galloyl-beta-D-glucose + 1-O-galloyl-beta-D-glucose = 1,2,3,4,6-pentakis-O-galloyl-beta-D-glucose + D-glucose + H(+)
Class: Transferases (EC 2.-.-.-) > Acyltransferases (EC 2.3.-.-) > Transferring groups other than amino-acyl groups (EC 2.3.1.-)
Rhea reactions: 1,2,3,6-tetrakis-O-galloyl-beta-D-glucose + 1-O-galloyl-beta-D-glucose = 1,2,3,4,6-pentakis-O-galloyl-beta-D-glucose + D-glucose + H(+) (RHEA:19109)
